frentizole
organism not stated, Comparative Toxicogenomics Database, MeSH C013997

Frentizole results in decreased activity of protein:
- HSD17B10 (PMID 33359020)
